MNXR169395: reaction in the MetaNetX namespace

Reaction: eicosanoyl-CoA (MNXM1103962) + glycine (MNXM29) = N-eicosanoylglycinate (MNXM158523) + H(+) (MNXM1) + CoA (MNXM727276)
Mass and charge balanced.
Compounds:
- eicosanoyl-CoA (MNXM1103962; chebi:57380), C41H70N7O17P3S, charge -4, SMILES CCCCCCCCCCCCCCCCCCCC(=O)SCCNC(=O)CCNC(=O)[C@H](O)C(C)(C)COP(=O)([O-])OP(=O)([O-])OC[C@H]1O[C@@H](N2C=NC3=C2N=CN=C3N)[C@H](O)[C@@H]1OP(=O)([O-])[O-]
- glycine (MNXM29; chebi:57305), C2H5NO2, charge 0, SMILES [NH3+]CC(=O)[O-]
- N-eicosanoylglycinate (MNXM158523; chebi:87391), C22H42NO3, charge -1, SMILES CCCCCCCCCCCCCCCCCCCC(=O)NCC(=O)[O-]
- H(+) (MNXM1; mnx:PROTON), H, charge 1, SMILES [H+]
- CoA (MNXM727276; chebi:57287), C21H32N7O16P3S, charge -4, SMILES CC(C)(COP(=O)([O-])OP(=O)([O-])OC[C@H]1O[C@@H](N2C=NC3=C2N=CN=C3N)[C@H](O)[C@@H]1OP(=O)([O-])[O-])[C@@H](O)C(=O)NCCC(=O)NCCS

The same reaction in each source database:
- Rhea 49792: eicosanoyl-CoA + glycine = N-eicosanoylglycinate + CoA + H(+)
